2 reactions in ModelSEED biochemistry, ordered through shared intermediates.

1. rxn40761 | chitooligosaccharide deacetylase | H2O + chitobiose-6-phosphate <=> Acetate + N-monoacetylchitobiose 6'-phosphate | EC 3.5.1.105; dG'0 -2.7 +/- 0.6 kcal/mol (eQuilibrator)
2. rxn42471 | unnamed reaction | H2O + N-monoacetylchitobiose 6'-phosphate => GLUM + N-Acetyl-D-glucosamine 6-phosphate | EC 3.2.1.86; dG'0 -3.6 +/- 0.6 kcal/mol (eQuilibrator)

Name of this MetaCyc pathway: chitobiose degradation
Classes: Sugar Degradation; Carbohydrate Degradation; Degradation/Utilization/Assimilation